LIG1
Organism: Homo sapiens

Complexes listed under this subunit:
LIG1 x2, UHRF1 x2 [PDB; PDB:5yy9]
LIG1 x2 [PDB; PDB:9bs3, PDB:9bs4]
9-1-1-LIG1 complex: RAD1, HUS1, LIG1, RAD9A [CORUM, Compleat; PMID 15871698]